(5Z,8Z,11Z,14Z,17Z)-icosapentaenoyl-CoA (Homo sapiens): relations recorded in Recon X
Pathway Commons derived these pairs by rule from the database's reactions. Any PMIDs belong to those reactions, and may not test the pair.

(5Z,8Z,11Z,14Z,17Z)-icosapentaenoyl-CoA is produced from (4Z,7Z,10Z,13Z,16Z)-docosapentaenoyl-CoA; (4Z,7Z,10Z,13Z,16Z,19Z)-docosahexaenoyl-CoA [PMID 2565344, 3035565]; Timnodonyl carnitine; coenzyme A(4-) [PMID 2565344, 3035565, 15292367].
(5Z,8Z,11Z,14Z,17Z)-icosapentaenoyl-CoA is used to produce (6Z,9Z,12Z,15Z)-octadecatetraenoyl-CoA; (7Z,10Z,13Z,16Z,19Z)-docosapentaenoyl-CoA [PMID 8832760, 11138005, 12323085, 12323090, 14636670, 15189125 and 1 more]; ATP(4-) [PMID 15292367]; Timnodonyl carnitine; acetyl-CoA(4-); coenzyme A(4-) [PMID 8832760, 11138005, 12323085, 12323090, 14636670, 15189125 and 2 more].
(5Z,8Z,11Z,14Z,17Z)-icosapentaenoyl-CoA reacts with (R)-carnitine; Diphosphate [PMID 15292367]; adenosine 5'-monophosphate [PMID 15292367]; coenzyme A(4-); malonyl-CoA(5-) [PMID 8832760, 11138005, 12323085, 12323090, 14636670, 15189125 and 1 more].